phenanthridone
Rattus norvegicus, Comparative Toxicogenomics Database, MeSH C040601

Phenanthridone results in decreased expression of mRNA:
- Ifng, Il1b, Il2, Nos2, Ptgs2, Tnf (PMID 12411406)

Phenanthridone results in decreased activity of protein:
- Parp1 (PMID 12411406)

Interactions in context:
- phenanthridone inhibits the reaction [[Ionomycin co-treated with Tetradecanoylphorbol Acetate] results in increased expression of IFNG mRNA] (PMID 12411406)
- phenanthridone inhibits the reaction [[Ionomycin co-treated with Tetradecanoylphorbol Acetate] results in increased expression of IL2 mRNA] (PMID 12411406)
- phenanthridone inhibits the reaction [[Ionomycin co-treated with Tetradecanoylphorbol Acetate] results in increased expression of TNF mRNA] (PMID 12411406)
